a [pre-mRNA]-3'-adenosine-3'-phosphate (cpd48886) in ModelSEED biochemistry

formula C10H11N5O10P2R, charge -3; SMILES *OP(=O)([O-])OC[C@H]1O[C@@H](n2cnc3c(N)ncnc32)[C@H](O)[C@@H]1OP(=O)([O-])[O-]

MetaCyc Pre-mRNA-3prime-Adenosine-3prime-P

Formed in:
- H2O + a [pre-mRNA] containing guanosine-adenosine pair <=> H+ + a 5'-hydroxy-guanosine-3'-[pre-mRNA] + a [pre-mRNA]-3'-adenosine-3'-phosphate (rxn58299)
- H2O + a [pre-mRNA]-3'-adenosine-2',3'-cyclophosphate <=> H+ + a [pre-mRNA]-3'-adenosine-3'-phosphate (rxn60140)